PDGFRB (platelet-derived growth factor receptor, beta polypeptide)
Signalling relations curated in SPIKE. Organism: Homo sapiens.

Member of: PDGFR-beta (complex); PDGFR (complex)
Upstream: NF-Y activates (+) PDGFRB by transcription regulation. See also Park et al. 2007. 13:858 [Izumi 2001, PMID 11282029]
Upstream: ABL1 inhibits (-) PDGFRB by phosphorylation. Abl kinases not only are activated by PDGFR and promote PDGFR-mediated proliferation and migration,but also act in an intricate negative feedback loop to turn-off PDGFR-mediated chemotaxis. [Srinivasan 2009, PMID 19275932]
Upstream: ABL2 inhibits (-) PDGFRB by phosphorylation. Abl kinases not only are activated by PDGFR and promote PDGFR-mediated proliferation and migration,but also act in an intricate negative feedback loop to turn-off PDGFR-mediated chemotaxis. [Srinivasan 2009, PMID 19275932]
Upstream: ABL1 activates (+) PDGFRB by phosphorylation [Colicelli 2010, PMID 20841568] [Plattner 2004, PMID 14993293]
Interacts with: ATP6V0C [PMID 1334459]; RAF1 (IP) [PMID 16189514]; NCK1 (IP) [PMID 16189514]; RASA1 (IP) [PMID 16713569]; PTEN [PMID 16456542]; PTK2 (IP) [PMID 16713569]; PTPN1 (IP) [PMID 9355745]; PTPN11 (IP) [PMID 16189514]; PLCG1 (IP) [PMID 16713569]; PIK3R1 (IP) [PMID 16713569]; PIK3C2B (Y2H) [PMID 17145710]; S1PR1 (IP) [PMID 16189514]; PIK3R3 (IP) [PMID 16189514]; GRB2 (IP) [PMID 16713569]; BAG1 (IP) [PMID 16189514]; FYN (IP) [PMID 16713569]; PDGFB (IP) [PMID 16189514]; SH3KBP1 (IP) [PMID 16189514]; NCK2 (IP) [PMID 16713569]; CRK (IP) [PMID 16713569]; PDGFRA (IP) [PMID 16189514]; SHC1 (IP) [PMID 16713569]; NHERF2 [PMID 16456542]; NHERF1 [PMID 11046132]; KRTAP4-12 (IP) [PMID 16189514, 16713569]
Interacts with: SNX1 (IP) [PMID 16189514]; SRC (IP) [PMID 16189514]; COPB1 (IP) [PMID 16713569]; EGFR (IP) [PMID 16713569]; PDAP1 (IP) [PMID 16189514]